Predicted human protein complexes, hu.MAP 2.0, confidence level 5 of 5 (1 is the highest)

Complex 00616: KLHDC10, NUDT5, PYCR3, PYCR2, PYCR1, PPT1, HAGH
Complex 00619: LYRM2, OXSM
Complex 00622: PPP2R3B, TBCCD1, USP47
Complex 00623: TAX1BP1, MINDY1, RNF126, CEP76, FHL5
Complex 00625: CTNNA3, CDH24, CDH12, CDH10, CDH3, CDH2, CDH4
Complex 00626: PPP1R10, MKI67, WDR82, TOX4
Complex 00634: TSPAN11, ITGA7, ITGA6
Complex 00639: SEPTIN6, SEC23IP, TRIM32, RUSC2, TAF1L, WEE1
Complex 00641: NKX2-5, AHCYL2, AHCYL1, PITX2, HOXC9, JOSD2, ZIC2
Complex 00643: CEP44, CEP85, SOX13
Complex 00644: PTTG1IP, PPFIBP2, CLEC12A, SNAP47, SNAP29, STXBP5, SNAP23, SYPL1, VAMP4, VAMP8, GOSR2, STX10, VAMP7, GOSR1, VAMP2, VTI1A, VAMP3, VTI1B, STX12, NAPG, NAPB, STX8, STX3, STX4, STX6, STX7
Complex 00646: DDX42, RBM10
Complex 00656: SLAIN1, POTED, POTEC
Complex 00658: SFT2D3, BTN2A2, BTN2A1
Complex 00668: POFUT2, DOCK11, MCTS1, DENR
Complex 00671: ZNF131, MRM3
Complex 00673: SPATA46, CSNK1A1, FAM83H, FAM83G, RASAL2, ZNF618
Complex 00675: PGM2L1, PPIA, HEXB, HEXA, GCAT
Complex 00677: ANKRD13C, CPLX1, CPLX2, RAP1A
Complex 00680: MPPED2, MPPED1, NR2F6, PHKG1, NR2F2, PHKG2, PHKA2, PHKA1, PHKB
Complex 00684: IRF2BP1, PPP1R8
Complex 00686: PPP2R3A, GOLGA4, ZNF580, SFRP4, LIMD1
Complex 00688: SERPINB3, CALML5, CLEC2L, CAPN9, GM2A, TYMP, IVL
Complex 00689: METTL21A, HSPA1B, RPTOR, CASP3, HSPB6, HSPB8, BAG3, CPZ
Complex 00692: CTPS1, TIGD3, CTPS2
Complex 00693: SIGLECL1, TTC12, MIGA1, TTI1
Complex 00694: SUPT4H1, GTF2F2, GTF2F1, GTF2E1, GTF2E2, SPOCK1, CFDP1, SMAP
Complex 00696: KLHL12, NUDCD2, EWSR1, DDX3Y
Complex 00699: PDE6D, RPGR
Complex 00714: METAP1D, LRRC56, CPEB1
Complex 00717: FAM234B, TMEM214, LAPTM4A, DEPDC1, RUSF1, FRMD5, ABCD4
Complex 00718: TBC1D20, ADARB1, ADGRE2, ADGRE5, TPST1, DRAM2, NNT
Complex 00723: MARK1, MARK3, CERT1
Complex 00728: CAMK2A, CAMK2G, DNAH14, CAMK2B, CAMK2D, PUSL1, UNG
Complex 00735: KIR3DL2, PDLIM4
Complex 00739: HDAC10, ACSL5, NOVA1, NOVA2, PCBP3, HADH
Complex 00747: TBC1D22A, EIF2S3, ACBD3, CERK
Complex 00751: TATDN1, FRRS1L, PNPT1, TBRG4
Complex 00752: BHLHA15, MAGOHB, RBM8A, MAGOH, CASC3, CCDC9, SAP18, NKTR, SDE2, FAF1, PYM1
Complex 00753: MAN2A1, FCGR3A, RIOK3, PLAUR, VWA8